A biochemical reaction

## Equation
UDP-glucose + Gallate <=> UDP + 1-O-Galloyl-beta-D-glucose

## Compounds
* UDP (C00015, C9H14N2O12P2)
* UDP-glucose (C00029, C15H24N2O17P2)
* 1-O-Galloyl-beta-D-glucose (C01158, C13H16O10)
* Gallate (C01424, C7H6O5)

## Substrate-product pairs
* UDP / UDP-glucose (RC00005)
* 1-O-Galloyl-beta-D-glucose / Gallate (RC00523)

## Pathways
* Biosynthesis of various plant secondary metabolites (map00999)

Name of this reaction: UDPglucose:gallate beta-D-glucosyltransferase
KEGG reaction R03297

## Enzymes
* gallate 1-beta-glucosyltransferase (EC 2.4.1.136)

## Orthologs
* gallate 1-beta-glucosyltransferase (UGT84A13, K23279)

## Cross-references
* RHEA: 15252
